The MRIPBcap73 complex governs pericyte contractile phenotype
Pericyte contractility controls endothelial cell cycle progression and sprouting: insights into angiogenic switch mechanics. Jennifer T. Durham, et al. Am J Physiol Cell Physiol. 2014 Nov 1;307(9):C878-C892. PMC4216937, Fig. 10

The MRIP-βcap73 complex governs pericyte contractile phenotype. Left: in normal pericytes, MRIP directly binds MLCP and RhoA and indirectly interacts with ROCK. Through the novel MRIP-βcap73 interaction and the newly described βcap73-ROCK interaction, we propose a novel signaling complex, with MRIP and βcap73 mediating the RhoA/ROCK signaling pathway, which ultimately regulates MLCP activity and pericyte contractility. It is likely that there are subdomains containing the 1) novel MRIP-βcap73 complex, 2) MRIP and MLCP, and 3) myosin light chain (MLC) kinase (MLCK), all working toward maintaining a balance of MLC-phosphorylated (P) MLC levels, which results in basal pericyte tonus. The pericyte, with normal mechanical stiffness, then relays signals to the underlying EC to maintain quiescence (growth arrest, blue nucleus). Right: upon MRIP silencing, MLCP is no longer stress fiber-associated. These events give rise to a diminution of MLC dephosphorylation; MLCK and ROCK phosphorylate MLC without MLCP opposition, which gives rise to the hypertrophic state; MRIP-silenced and hypercontractile pericytes cannot sustain contact-dependent EC growth arrest. In turn, EC enter the S phase (pink nuclei), “priming” microvascular growth and angiogenic activation.

Candidate Homo sapiens genes, from OCR of the figure and alias matching: ROCK1, MLC1, ROCK2, MPRIP, RHOA
